# F-box and WD-40 domain protein 12/13/14/15/16/17/19
KEGG ortholog K10267
Symbol: FBXW12S

## Functional classification
- KEGG Orthology (KO) > Brite Hierarchies > Protein families: genetic information processing > Ubiquitin system
- Ubiquitin system > Ubiquitin ligases (E3) > Multi subunit type E3 > SCF complex > Target recognizing subunit (F-box)

## Genes in model organisms
- Homo sapiens (human): FBXW12
- Mus musculus (house mouse): Fbxw17, Fbxw13, Fbxw19, Fbxw16, Fbxw15, Fbxw24, Fbxw20, Fbxw14, Fbxw23, Fbxw28
- Rattus norvegicus (rat): Fbxw12, Fbxw17
- Danio rerio (zebrafish): fbxw12

## References
- De La Chesnaye E et al. Fbxw15/Fbxo12J is an F-box protein-encoding gene selectively expressed in oocytes of the mouse ovary. Biol Reprod 78:714-25 (2008) doi:10.1095/biolreprod.107.063826
- Zou C et al. SCF(Fbxw15) mediates histone acetyltransferase binding to origin recognition complex (HBO1) ubiquitin-proteasomal degradation to regulate cell proliferation. J Biol Chem 288:6306-16 (2013) doi:10.1074/jbc.M112.426882
